MNXR204608: reaction in the MetaNetX namespace

Reaction: (8Z,11Z,14Z)-eicosatrienoyl-CoA (MNXM1104037) + (S)-carnitine (MNXM1105736) = dihomo-gamma-linolenyl carnitine (MNXM1560595) + CoA (MNXM727276)
Mass and charge balanced.

The same reaction in each source database:
- VMH DLNLCGCPT1: L-Carnitine + dihomo-gamma-linolenyl coenzyme A => Coenzyme A + dihomo-gamma-linolenyl carnitine
- VMH DLNLCGCPT2: Coenzyme A + dihomo-gamma-linolenyl carnitine => L-Carnitine + dihomo-gamma-linolenyl coenzyme A
- VMH HMR_2890: Coenzyme A + dihomo-gamma-linolenyl carnitine => L-Carnitine + dihomo-gamma-linolenyl coenzyme A
